# RUBCNL (rubicon like autophagy enhancer)

Organism: Homo sapiens
Source: PhosphoSitePlus regulatory sites

Modified sites with a known effect (3):
- S157 phosphorylation: SPGILATsPYPETDS | function: molecular association, regulation; acetylation; intracellular localization | process: autophagy, inhibited; signaling pathway regulation | protein binding: VPS39 (disrupted); STX17 (disrupted); VPS41 (disrupted); Tip60 (disrupted) | note: phosphorylation of this site inhibits acetylation of RUBCNL sites K483, K523, K533, K573, K633,  by inhibiting the GSK3/TIP60 signaling pathway | PMID 30704899
- K483 acetylation: LMMWDFKkYYVSNFS | domain zf-RING_9 | function: molecular association, regulation | process: autophagy, induced | protein binding: VPS39 (induced); VPS41 (induced); STX17 (induced) | note: required for autophagosome maturation and cellular lipid metabolism | PMID 30704899
- K573 acetylation: EDLVRIKkGLLAPLL | domain zf-RING_9 | function: molecular association, regulation | process: autophagy, induced | protein binding: VPS39 (induced); VPS41 (induced); STX17 (induced) | note: required for autophagosome maturation and cellular lipid metabolism | PMID 30704899

UniProt: Q9H714
